# ADORA2A (adenosine A2a receptor)

Organism: Homo sapiens
Source: PhosphoSitePlus regulatory sites

Modified sites with a known effect (1):
- S374 phosphorylation: SGGSAQEsQGNTGLP | function: molecular association, regulation | protein binding: DRD2 (induced) | PMID 20197060

Protein type: GPCR, family 1; Membrane protein, integral; Membrane protein, multi-pass; Receptor, GPCR
UniProt: P29274
